Ortholog: F-box protein 2
KEGG ortholog K10099
Symbol: FBXO2, NFB42

## Pathways
* Ubiquitin mediated proteolysis (map04120)
* Protein processing in endoplasmic reticulum (map04141)

## Functional classification
* KEGG Orthology (KO) > Brite Hierarchies > Protein families: genetic information processing > Ubiquitin system
* KEGG Orthology (KO) > Brite Hierarchies > Protein families: signaling and cellular processes > Lectins
* Ubiquitin system > Ubiquitin ligases (E3) > Multi subunit type E3 > SCF complex > Target recognizing subunit (F-box)
* Lectins > F-box lectins

## Genes in model organisms
* Homo sapiens (human): FBXO2
* Mus musculus (house mouse): Fbxo2
* Rattus norvegicus (rat): Fbxo2
* Danio rerio (zebrafish): fbxo2

## References
* Mizushima T et al. Structural basis of sugar-recognizing ubiquitin ligase. Nat Struct Mol Biol 11:365-70 (2004) doi:10.1038/nsmb732
* Glenn KA et al. Diversity in tissue expression, substrate binding, and SCF complex formation for a lectin family of ubiquitin ligases. J Biol Chem 283:12717-29 (2008) doi:10.1074/jbc.M709508200
